Class: nuclear hormone receptor

Ligands:
- Endogenous: 17β-estradiol (agonist; pKi 9.8; human; PMID 9048584)
- Endogenous: estriol (agonist; pKi 8.7; human; PMID 9048584)
- Endogenous: estrone (agonist; pKi 8.5; human; PMID 9048584)
- Approved drug: diethylstilbestrol (agonist; pKi 10.4; human; PMID 9048584)
- Approved drug: ethinylestradiol (agonist, selective; pIC50 8.7; human; PMID 16722623)
- Approved drug: raloxifene (agonist; pKi 9.5; human; PMID 11150164)
- Approved drug: stanozolol (agonist; pIC50 6.9; human)
- Approved drug: tamoxifen (agonist; pKi 7.8; human; PMID 9048584)
- Approved drug: tibolone (agonist; pEC50 8.4; human; PMID 19464167)
- Approved drug: bazedoxifene (antagonist, family selective; pIC50 7.6; human; PMID 11356100)
- Approved drug: camizestrant (antagonist; pIC50 9.8; human; PMID 32910656)
- Approved drug: clomiphene (antagonist, selective; pKi 8.9; human)
- Approved drug: fulvestrant (antagonist; pKi 9.0; human; PMID 12672240)
- Approved drug: imlunestrant (antagonist; pKi 9.5; human)
- Approved drug: ospemifene (antagonist; pKi 6.4; human; PMID 23665515)
- Approved drug: raloxifene (antagonist; pKi 9.5; human; PMID 9048584)
- Approved drug: tamoxifen (antagonist; pKi 7.8; human; PMID 9048584)
- 16α-hydroxyestrone (agonist; pKd 9.1-9.1; human; PMID 3186693)
- 4-hydroxytamoxifen (agonist; pKi 9.8; human; PMID 9048584)
- AC-186 (agonist; pEC50 5.3; human; PMID 23898966)
- R,R-THC (agonist; pKi 8.4; human; PMID 9927308)
- WAY200070 (agonist; pEC50 6.8; human; PMID 18423777)
- diarylpropionitrile (agonist; pEC50 7.2; human; PMID 19596275)
- lasofoxifene (agonist, partial agonist; pIC50 8.5; human; PMID 15658851)
- prinaberel (agonist; pIC50 5.9; human; PMID 18097065)
- prinaberel (agonist; pIC50 6.2; rat; PMID 18097065)
- prinaberel (agonist; pIC50 6.1; mouse; PMID 18097065)
- propylpyrazoletriol (agonist, selective; pKi 9.6; human; PMID 11150164, 11014206)
- 4-hydroxytamoxifen (antagonist; pIC50 8.7; human; PMID 16307879)
- 4-hydroxytamoxifen (antagonist; pKi 9.8; human; PMID 9048584)
- ERD-308 (antagonist; human; PMID 30990042)
- GSK5182 (antagonist; pIC50 6.5; human; PMID 16307879)
- LSZ102 (antagonist; pIC50 9.5; human; PMID 29562737)
- amcenestrant (antagonist; human; PMID 31721572)
- compound 17b [PMID: 35286086] (antagonist; pIC50 8.3; human; PMID 35286086)
- compound 5 [PMID: 40393772] (antagonist, selective; pIC50 8.8; human; PMID 40393772)
- giredestrant (antagonist; pIC50 10.3; human; PMID 34251202)
- hexestrol (antagonist; pKi 10.3; human; PMID 9048584)
- methyl-piperidino-pyrazole (antagonist, selective; pKi 8.6; human; PMID 11861516)
- norendoxifen (antagonist; pEC50 7.8; human; PMID 23731360)

Target: Estrogen receptor-α
Family: 3A. Estrogen receptors
Genes: human ESR1; mouse Esr1; rat Esr1